Pathway figure: Inclisiran: mechanism of action
Paper: Low-density Lipoprotein-Cholesterol Lowering Strategies for Prevention of Atherosclerotic Cardiovascular Disease: Focus on siRNA Treatment Targeting PCSK9 (Inclisiran). David Sinning, et al. Curr Cardiol Rep. 2020;22(12):176. PMC7578129, F1

Caption: Inclisiran: mechanism of action. Inclisiran is a long-acting, synthetic siRNA directed against proprotein convertase subtilisin-kexin type 9 (PCSK9), conjugated to triantennary N-acetylgalactosamine carbohydrates, which bind to abundant liver-expressed asialoglycoprotein receptors, leading to a rapid uptake of inclisiran specifically into hepatocytes. Inclisiran engages the natural pathway of RNA interference (RNAi) by binding to the RNA-induced silencing complex (RISC) intracellularly, enabling it to catalytically cleave PCSK9 messenger RNA (mRNA), which itself is then degraded, inhibiting translation into PCSK9. With less PCSK9 available, more low-density lipoprotein-cholesterol (LDL-C) receptors can be recycled to the hepatic membrane for LDL-C uptake
